Iodine
Homo sapiens, Comparative Toxicogenomics Database, MeSH D007455

Iodine results in increased expression of mRNA:
- COL1A1 (PMID 22083529)

Interactions in context:
- [Diatrizoate co-treated with Iodine] results in increased expression of BAX protein (PMID 17173243)
- [Diatrizoate co-treated with Iodine] results in increased expression of BCL2 protein (PMID 17173243)
- [Diatrizoate co-treated with Iodine] results in increased activity of CASP3 protein (PMID 17173243)
- [gamma-Linolenic Acid co-treated with Iodine co-treated with Selenium] results in increased expression of and results in increased localization of CLDN5 protein (PMID 16514648)
- [gamma-Linolenic Acid co-treated with Iodine] results in increased expression of and results in increased localization of CLDN5 protein (PMID 16514648)
- Iodine results in increased expression of and results in increased localization of CLDN5 protein (PMID 16514648)
- [Selenium co-treated with Iodine] results in increased expression of and results in increased localization of CLDN5 protein (PMID 16514648)
- [gamma-Linolenic Acid co-treated with Iodine co-treated with Selenium] results in increased expression of and results in increased localization of OCLN protein (PMID 16514648)
- [gamma-Linolenic Acid co-treated with Iodine] results in increased expression of and results in increased localization of OCLN protein (PMID 16514648)
- Iodine results in increased expression of and results in increased localization of OCLN protein (PMID 16514648)
- [Selenium co-treated with Iodine] results in increased expression of and results in increased localization of OCLN protein (PMID 16514648)
- 2,2',4,4'-tetrabromodiphenyl ether inhibits the reaction [SLC5A5 protein results in increased uptake of Iodine] (PMID 27979590)
- 5-nitro-2-(3-phenylpropylamino)benzoic acid inhibits the reaction [SLC5A5 protein results in increased uptake of Iodine] (PMID 27979590)
- [[Butyrates co-treated with Decitabine] results in increased expression of SLC5A5 mRNA] which results in increased uptake of Iodine (PMID 17967635)
- captax inhibits the reaction [SLC5A5 protein results in increased uptake of Iodine] (PMID 27979590)
- cypermethrin inhibits the reaction [SLC5A5 protein results in increased uptake of Iodine] (PMID 27979590)
- decamethrin inhibits the reaction [SLC5A5 protein results in increased uptake of Iodine] (PMID 27979590)
- Dibutyl Phthalate inhibits the reaction [SLC5A5 protein results in increased uptake of Iodine] (PMID 27979590)
- Indomethacin inhibits the reaction [SLC5A5 protein results in increased uptake of Iodine] (PMID 27979590)
- mancozeb inhibits the reaction [SLC5A5 protein results in increased uptake of Iodine] (PMID 27979590)
- polymarcine inhibits the reaction [SLC5A5 protein results in increased uptake of Iodine] (PMID 27979590)
- potassium perchlorate inhibits the reaction [SLC5A5 protein results in increased uptake of Iodine] (PMID 27979590)
- SLC5A5 protein affects the transport of Iodine (PMID 12602914)
- SLC5A5 protein results in increased uptake of Iodine (PMID 17332617, 27979590)
- sodium perchlorate inhibits the reaction [SLC5A5 protein results in increased uptake of Iodine] (PMID 27979590)
- sodium thiocyanate inhibits the reaction [SLC5A5 protein results in increased uptake of Iodine] (PMID 27979590)
- triclocarban inhibits the reaction [SLC5A5 protein results in increased uptake of Iodine] (PMID 27979590)
- [ferric pyrophosphate co-treated with Iodine] results in increased expression of TF protein (PMID 16772442)
- [ferric pyrophosphate co-treated with Iodine] results in increased expression of TFRC protein (PMID 16772442)
- [gamma-Linolenic Acid co-treated with Iodine co-treated with Selenium] results in increased expression of and results in increased localization of TJP1 protein (PMID 16514648)
- Iodine results in increased expression of and results in increased localization of TJP1 protein (PMID 16514648)
- efavirenz promotes the reaction [TSHB protein affects the abundance of Iodine] (PMID 16030158)
- Nevirapine promotes the reaction [TSHB protein affects the abundance of Iodine] (PMID 16030158)
- sodium perchlorate inhibits the reaction [efavirenz promotes the reaction [TSHB protein affects the abundance of Iodine]] (PMID 16030158)
- sodium perchlorate inhibits the reaction [Nevirapine promotes the reaction [TSHB protein affects the abundance of Iodine]] (PMID 16030158)
- TSHB protein affects the abundance of Iodine (PMID 16030158)

Effects on cell and tissue processes:
- [N-(oxo-5,6-dihydrophenanthridin-2-yl)-N,N-dimethylacetamide hydrochloride results in increased positive regulation of iodide transmembrane transport] which results in increased import of Iodine, in Thyroid Gland, Cell Line, Tumor (PMID 22982218)
- Iodine deficiency affects the reaction [[perfluorohexanesulfonic acid results in increased positive regulation of thyroid-stimulating hormone secretion] which results in increased secretion of TSHB protein], in Serum (PMID 26517287)
- Iodine deficiency affects the reaction [[perfluoro-n-nonanoic acid results in increased positive regulation of thyroid-stimulating hormone secretion] which results in increased secretion of TSHB protein], in Serum (PMID 26517287)
- Iodine deficiency affects the reaction [[perfluorooctane sulfonic acid results in increased positive regulation of thyroid-stimulating hormone secretion] which results in increased secretion of TSHB protein], in Serum (PMID 26517287)
- Iodine deficiency affects the reaction [[perfluorooctanoic acid results in increased positive regulation of thyroid-stimulating hormone secretion] which results in increased secretion of TSHB protein], in Serum (PMID 26517287)
- Iodine deficiency affects the reaction [[perfluorohexanesulfonic acid results in decreased thyroid hormone metabolic process] which results in decreased secretion of Thyroxine], in Serum (PMID 26517287)
- Iodine deficiency affects the reaction [[perfluorohexanesulfonic acid results in increased thyroid hormone metabolic process] which results in increased secretion of Triiodothyronine], in Serum (PMID 26517287)
- Iodine deficiency affects the reaction [[perfluoro-n-nonanoic acid results in increased thyroid hormone metabolic process] which results in increased secretion of Triiodothyronine], in Serum (PMID 26517287)
- Iodine deficiency affects the reaction [[perfluorooctane sulfonic acid results in decreased thyroid hormone metabolic process] which results in decreased secretion of Thyroxine], in Serum (PMID 26517287)
- Iodine deficiency affects the reaction [[perfluorooctane sulfonic acid results in increased thyroid hormone metabolic process] which results in increased secretion of Triiodothyronine], in Serum (PMID 26517287)
- Iodine deficiency affects the reaction [[perfluorooctanoic acid results in increased thyroid hormone metabolic process] which results in increased secretion of Triiodothyronine], in Serum (PMID 26517287)
